microRNA: mmu-miR-1298-5p
Species: Mus musculus
Database: miRTarBase
Content: experimentally tested microRNA to target interactions; genes are those of the organism named

Weak evidence from HITS-CLIP, PMID 21258322 (7):
4930563E22Rik, Aqp3, Dusp8, Emx2, Mlph, Nus1, Ptprn2

Weak evidence from HITS-CLIP, PMID 23142080 (1):
- Otud6b (OTU domain containing 6B)

Weak evidence from HITS-CLIP, PMID 23597149 (2):
- Atl2 (atlastin GTPase 2)
- Fermt2 (fermitin family member 2)

Weak evidence from HITS-CLIP, PMID 25083871 (5):
Slc16a9, Loxl2, Ddx39b, Hopx, Gramd1c
